drospirenone and ethinyl estradiol combination
Homo sapiens, Comparative Toxicogenomics Database, MeSH C534342

Interactions in context:
- F2 protein affects the susceptibility to drospirenone and ethinyl estradiol combination (PMID 19363241)
